Klk8 (MGI:MGI:1343327)
Organism: Mus musculus
Type: Gene Ontology causal activity model

Annotated activities:
- Klk8 acts causally upstream of or within synapse organization [mutant phenotype: PMID 16537644]